The synthesis and secretion of adiponectin
DsbA-L is a versatile player in adiponectin secretion. Zhao V. Wang, et al. Proc Natl Acad Sci U S A. 2008 Nov 25;105(47):18077-18078. PMC2587574, F1

The synthesis and secretion of adiponectin. Adiponectin has a collagenous tail and a globular head that fold with the help of BiP. The head domains of 3 monomers interact with each other and form trimeric adiponectin. The intratrimeric disulfide bond formation is stimulated by ER chaperones, ERp44, Ero1-Lα, PDI, and potentially DsbA-L. An intertrimeric disulfide bond connects 2 trimers to form hexameric adiponectin. Either the trimer or the hexamer of adiponectin are the building block for HMW of 18–36 monomers. Movement through the Golgi may involve GGA1. PPARγ has been shown to stimulate the expression of various chaperones and thus enhance the folding and secretion of adiponectin. In the secretory pathway, postulated PPARγ targets are shown in green, whereas confirmed PPARγ targets are shown in red. DsbA-L may play roles in multiple steps of adiponectin secretion.
